Ortholog: 2-keto-5-epi-valolone aminotransferase
KEGG ortholog K20442
Symbol: cetM
EC: 2.6.1.-

[Reactions catalysed]
* 2-Keto-5-epi-valiolone <=> 2-Amino-5-epi-valiolone (R11254)

[Pathways]
* Acarbose and validamycin biosynthesis (map00525)
* Biosynthesis of secondary metabolites (map01110)

[Cross-references]
* COG: COG0399

[References]
* Wu X et al. Biosynthetic gene cluster of cetoniacytone A, an unusual aminocyclitol from the endosymbiotic Bacterium Actinomyces sp. Lu 9419. Chembiochem 10:304-14 (2009) doi:10.1002/cbic.200800527
